SNAR-B1 (Homo sapiens): relations recorded in Comparative Toxicogenomics Database

SNAR-B1 is affected by benzo[a]pyrene [PMID 27901495].